copb2 (ZFIN:ZDB-GENE-010724-7)
Organism: Danio rerio
Type: Gene Ontology causal activity model

Annotated activities:
- copb2 acts causally upstream of or within notochord development [PMID 9007233]
- copb2 acts causally upstream of or within somite development [PMID 9007233]